One subsystem of iECDH10B_1368, a genome-scale metabolic model of Escherichia coli str. K-12 substr. DH10B: 10 reactions and 9 genes.

1. Phosphoribosylpyrophosphate synthetase, EC 2.7.6.1
   ATP + Alpha-D-Ribose 5-phosphate <=> AMP + H+ + 5-Phospho-alpha-D-ribose 1-diphosphate  (cytosol)
   Genes: prsA [ECDH10B_1260]

2. ATP phosphoribosyltransferase, EC 2.4.2.17
   ATP + 5-Phospho-alpha-D-ribose 1-diphosphate => Diphosphate + 1-(5-Phosphoribosyl)-ATP  (cytosol)
   Genes: hisG [ECDH10B_2167]

3. Phosphoribosyl-ATP pyrophosphatase, EC 3.6.1.31
   H2O + 1-(5-Phosphoribosyl)-ATP => H+ + Diphosphate + 1-(5-Phosphoribosyl)-AMP  (cytosol)
   Genes: hisI [ECDH10B_2174]

4. Phosphoribosyl-AMP cyclohydrolase, EC 3.5.4.19
   H2O + 1-(5-Phosphoribosyl)-AMP => 1-(5-Phosphoribosyl)-5-[(5-phosphoribosylamino)methylideneamino]imidazole-4-carboxamide  (cytosol)
   Genes: hisI [ECDH10B_2174]

5. 1-(5-phosphoribosyl)-5-[(5-phosphoribosylamino)methylideneamino)imidazole-4-carboxamide isomerase, EC 5.3.1.16
   1-(5-Phosphoribosyl)-5-[(5-phosphoribosylamino)methylideneamino]imidazole-4-carboxamide <=> 5-[(5-phospho-1-deoxyribulos-1-ylamino)methylideneamino]-1-(5-phosphoribosyl)imidazole-4-carboxamide  (cytosol)
   Genes: hisA [ECDH10B_2172]

6. Imidazole-glycerol-3-phosphate synthase, EC 4.1.3.-, 2.4.2.-
   L-Glutamine + 5-[(5-phospho-1-deoxyribulos-1-ylamino)methylideneamino]-1-(5-phosphoribosyl)imidazole-4-carboxamide => 5-Amino-1-(5-Phospho-D-ribosyl)imidazole-4-carboxamide + D-erythro-1-(Imidazol-4-yl)glycerol 3-phosphate + L-Glutamate + H+  (cytosol)
   Genes: hisH [ECDH10B_2171] and hisF [ECDH10B_2173]

7. Imidazoleglycerol-phosphate dehydratase, EC 4.2.1.19
   D-erythro-1-(Imidazol-4-yl)glycerol 3-phosphate => H2O + 3-(Imidazol-4-yl)-2-oxopropyl phosphate  (cytosol)
   Genes: hisB [ECDH10B_2170]

8. Histidinol-phosphate transaminase, EC 2.6.1.9
   L-Glutamate + 3-(Imidazol-4-yl)-2-oxopropyl phosphate => 2-Oxoglutarate + L-Histidinol phosphate  (cytosol)
   Genes: hisC [ECDH10B_2169]

9. Histidinol-phosphatase, EC 3.1.3.15
   H2O + L-Histidinol phosphate => L-Histidinol + Phosphate  (cytosol)
   Genes: hisB [ECDH10B_2170]

10. Histidinol dehydrogenase, EC 1.1.1.23
   H2O + L-Histidinol + 2 NAD+ => 3 H+ + L-Histidine + 2 NADH  (cytosol)
   Genes: hisD [ECDH10B_2168]

Subsystem: Histidine Metabolism